trimethylaminoacetone (cpd24583) in ModelSEED biochemistry

formula C6H14NO, charge 1, mass 116.0; SMILES CC(=O)C[N+](C)(C)C; InChIKey LFWNPKYGVKNNAB-UHFFFAOYSA-N

MetaCyc CPD-5621

Formed in:
- H+ + 3-Dehydrocarnitine => CO2 + trimethylaminoacetone (rxn24120)
Consumed in:
- 3 H2O + trimethylaminoacetone => CO2 + 9 H+ + BET (rxn24121)
- H2O + 2 NAD + O2 + trimethylaminoacetone => 2 NADH + CO2 + 3 H+ + BET (rxn45329)